Poxvirus tumor necrosis factor receptor II
KEGG ortholog K21538
Symbol: vTNFR2

[Pathways]
- Viral protein interaction with cytokine and cytokine receptor (map04061)

[Functional classification]
- KEGG Orthology (KO) > Brite Hierarchies > Viral protein families > Viral proteins
- Viral proteins > dsDNA viruses > Poxviridae
- Viral network perturbations [br03223.html] > Cytokine-cytokine receptor interaction

[References]
- Hu FQ et al. Cowpox virus contains two copies of an early gene encoding a soluble secreted form of the type II TNF receptor. Virology 204:343-56 (1994) PMID:8091665
- Smith CA et al. Cowpox virus genome encodes a second soluble homologue of cellular TNF receptors, distinct from CrmB, that binds TNF but not LT alpha. Virology 223:132-47 (1996) PMID:8806547
- Loparev VN et al. A third distinct tumor necrosis factor receptor of orthopoxviruses. Proc Natl Acad Sci U S A 95:3786-91 (1998) PMID:9520445
- Schreiber M et al. Myxoma virus T2 protein, a tumor necrosis factor (TNF) receptor homolog, is secreted as a monomer and dimer that each bind rabbit TNFalpha, but the dimer is  a more potent TNF inhibitor. J Biol Chem 271:13333-41 (1996) PMID:8662837
- Saraiva M and Alcami A. CrmE, a novel soluble tumor necrosis factor receptor encoded by poxviruses. J Virol 75:226-33 (2001) doi:10.1128/JVI.75.1.226-233.2001
- Alejo A et al. A chemokine-binding domain in the tumor necrosis factor receptor from variola (smallpox) virus. Proc Natl Acad Sci U S A 103:5995-6000 (2006) doi:10.1073/pnas.0510462103
